Reaction: L-histidine (MNXM1107769) [side 1] + ATP (MNXM3) [side 1] = L-histidine (MNXM1107769) [side 2] + ADP (MNXM40333) [side 1]
Not balanced or not checked. Transport between compartments.
Compounds:
- L-histidine (MNXM1107769; chebi:57595), C6H9N3O2, charge 0, SMILES [NH3+][C@@H](CC1=CNC=N1)C(=O)[O-]
- ATP (MNXM3; chebi:30616), C10H12N5O13P3, charge -4, SMILES NC1=NC=NC2=C1N=CN2[C@@H]1O[C@H](COP(=O)([O-])OP(=O)([O-])OP(=O)([O-])[O-])[C@@H](O)[C@H]1O
- ADP (MNXM40333; chebi:456216), C10H12N5O10P2, charge -3, SMILES NC1=NC=NC2=C1N=CN2[C@@H]1O[C@H](COP(=O)([O-])OP(=O)([O-])[O-])[C@@H](O)[C@H]1O

The same reaction in each source database:
- ModelSEED: ATP [inside] + Histidine [inside] = ADP [inside] + Histidine [outside]

Names: JM_Cre_655

Source identifiers: ModelSEED rxn34134
MetaNetX MNXR180583
